methylglyoxal degradation I

Organism: Homo sapiens
Source: HumanCyc (Pathway Commons 12) PWY-5386

General Background Methylglyoxal is produced in small amounts during glycolysis (via dihydroxyacetone phosphate), fatty acid metabolism (via acetone), and protein metabolism (via aminoacetone). Methylglyoxal is highly toxic, most likely as a result of its interaction with protein side chains (see (PMID 10597025) for a review). There are several pathways for the detoxification of methylglyoxal, based on different enzymes that are able to convert methylglyoxal to less toxic compounds. These enzymes include glyoxalase enzymes, methylglyoxal reductases, aldose reductases, aldehyde reductases and methylglyoxal dehydrogenases. About This Pathway The glyoxalase system is probably the most common pathway that catalyzes the conversion of methylglyoxal to a less toxic product. In this pathway, methyl-glyoxal is converted to (R)-lactate via the intermediate s-lactoyl-glutathione. The fate of (R)-lactate has been less well characterized. The most likely scenario is its conversion to pyruvate by the action of dlactdehydrogfad-monomer, a flavoprotein specific to the D-form of lactate (PMID 497162, 12127981). The pathway is ubiquitous in biological life, taking place in the mitochondria of eukaryotes (PMID 15987839).
PMID: 10597025

Steps in order:

Reaction 1: methylglyoxal + glutathione → S-lactoyl-glutathione
Reaction: methylglyoxal + glutathione -> S-lactoyl-glutathione
Takes place in: cytosol
Enzyme or catalyst: Glx I (GLO1) (EC 4.4.1.5)
Where:
  S-lactoyl-glutathione = (R)-S-lactoylglutathione
Followed by: step 2

Reaction 2: S-lactoyl-glutathione + H2O → glutathione + (R)-lactate + H+
Reaction: S-lactoyl-glutathione + H2O -> H+ + glutathione + (R)-lactate
Takes place in: cytosol
Enzyme or catalyst: Glx II (HAGH) (EC 3.1.2.6)
Followed by: step 3

Reaction 3: (R)-lactate + an electron-transfer-related quinone → pyruvate + an electron-transfer-related quinol
Reaction: an electron-transfer-related quinone + (R)-lactate [cytosol] -> an electron-transfer-related quinol + pyruvate [cytosol]
Enzyme or catalyst: DLD (LDHD) [mitochondrial inner membrane] (EC 1.1.5.-)
Where:
  an electron-transfer-related quinone: any of ubiquinones, plastoquinone, ubiquinone-8, phylloquinone
  an electron-transfer-related quinol: any of 3-demethylubiquinol-10, ubiquinol-10, plastoquinol, ubiquinol, ubiquinol-8

Participating genes (3): GLO1, HAGH, LDHD